fructose-bisphosphatase
Rhea reaction RHEA:11064 (part 2 of 2)

Enzyme classification: EC 3.1.3.11, fructose-bisphosphatase
Equation: beta-D-fructose 1,6-bisphosphate + H2O = beta-D-fructose 6-phosphate + phosphate
Left side:
- beta-D-fructose 1,6-bisphosphate [β-D-fructofuranose 1,6-bisphosphate(4−)]: CHEBI:32966; formula C6H10O12P2, charge -4; SMILES O=P([O-])([O-])OC[C@H]1O[C@](O)(COP(=O)([O-])[O-])[C@@H](O)[C@@H]1O
- H2O [water]: CHEBI:15377; formula H2O, charge 0; SMILES O
Right side:
- beta-D-fructose 6-phosphate [β-D-fructofuranose 6-phosphate(2−)]: CHEBI:57634; formula C6H11O9P, charge -2; SMILES O=P([O-])([O-])OC[C@H]1O[C@](O)(CO)[C@@H](O)[C@@H]1O
- phosphate [hydrogenphosphate]: CHEBI:43474; formula HO4P, charge -2; SMILES O=P([O-])([O-])O
Reaction SMILES (left to right): O=P([O-])([O-])OC[C@H]1O[C@](O)(COP(=O)([O-])[O-])[C@@H](O)[C@@H]1O.[H]O[H]>>O=P([O-])([O-])OC[C@H]1O[C@](O)(CO)[C@@H](O)[C@@H]1O.O=P([O-])([O-])O
Status: approved, chemically balanced.
Gene Ontology function: GO:0042132 fructose 1,6-bisphosphate 1-phosphatase activity
Cross-references: EcoCyc F16BDEPHOS-RXN; MetaCyc F16BDEPHOS-RXN; Reactome R-HSA-70479.6; KEGG R00762

- Maridesulfovibrio salexigens (strain ATCC 14822 / DSM 2638 / NCIMB 8403 / VKM B-1763) (Desulfovibrio salexigens): fbp, Fructose-1,6-bisphosphatase class 1 (C6BTU7; by sequence model)
- Marinomonas sp. (strain MWYL1): fbp, Fructose-1,6-bisphosphatase class 1 (A6W2V5; by sequence model)
- Methanocorpusculum labreanum (strain ATCC 43576 / DSM 4855 / Z): fbp, Fructose-1,6-bisphosphatase class 1 (A2ST39; by sequence model)
- Methanoregula boonei (strain DSM 21154 / JCM 14090 / 6A8): fbp, Fructose-1,6-bisphosphatase class 1 (A7I8R6; by sequence model)
- Methanospirillum hungatei JF-1 (strain ATCC 27890 / DSM 864 / NBRC 100397 / JF-1): fbp, Fructose-1,6-bisphosphatase class 1 (Q2FM20; by sequence model)
- Methanothermobacter thermautotrophicus (strain ATCC 29096 / DSM 1053 / JCM 10044 / NBRC 100330 / Delta H) (Methanobacterium thermoautotrophicum): suhB, Fructose-1,6-bisphosphatase/inositol-1-monophosphatase (O26957; by similarity)
- Methylacidiphilum infernorum (isolate V4) (Methylokorus infernorum (strain V4)): fbp, Fructose-1,6-bisphosphatase class 1 (B3DWS5; by sequence model)
- Methylibium petroleiphilum (strain ATCC BAA-1232 / LMG 22953 / PM1): fbp1, Fructose-1,6-bisphosphatase class 1 1 (A2SFV4; by sequence model); fbp2, Fructose-1,6-bisphosphatase class 1 2 (A2SJJ0; by sequence model); fbp3, Fructose-1,6-bisphosphatase class 1 3 (A2SJK3; by sequence model)
- Methylobacillus flagellatus (strain ATCC 51484 / DSM 6875 / VKM B-1610 / KT): fbp, Fructose-1,6-bisphosphatase class 1 (Q1H3T1; by sequence model)
- Methylobacterium radiotolerans (strain ATCC 27329 / DSM 1819 / JCM 2831 / NBRC 15690 / NCIMB 10815 / 0-1): fbp, Fructose-1,6-bisphosphatase class 1 (B1LUU9; by sequence model)
- Methylobacterium sp. (strain 4-46): fbp, Fructose-1,6-bisphosphatase class 1 (B0UEK2; by sequence model)
- Methylorubrum extorquens (strain CM4 / NCIMB 13688) (Methylobacterium extorquens): fbp, Fructose-1,6-bisphosphatase class 1 (B7L270; by sequence model)
- Methylorubrum extorquens (strain PA1) (Methylobacterium extorquens): fbp, Fructose-1,6-bisphosphatase class 1 (A9W1C8; by sequence model)
- Methylorubrum populi (strain ATCC BAA-705 / NCIMB 13946 / BJ001) (Methylobacterium populi): fbp, Fructose-1,6-bisphosphatase class 1 (B1Z939; by sequence model)
- Microcystis aeruginosa (strain NIES-843 / IAM M-2473): fbp, Fructose-1,6-bisphosphatase class 1 (B0JH56; by sequence model); MAE_30020, D-fructose 1,6-bisphosphatase class 2/sedoheptulose 1,7-bisphosphatase (B0JKN5)
- Mus musculus (Mouse): Fbp2, Fructose-1,6-bisphosphatase isozyme 2 (P70695); Fbp1, Fructose-1,6-bisphosphatase 1 (Q9QXD6; by similarity)
- Musa acuminata (Banana) (Musa cavendishii): FBPban1, Fructose-1,6-bisphosphatase, cytosolic (Q9XF47)
- Mycobacterium bovis (strain ATCC BAA-935 / AF2122/97): cysQ, 3'-phosphoadenosine 5'-phosphate phosphatase (P65164); glpX, Fructose-1,6-bisphosphatase class 2 (Q7U0N5)
- Mycobacterium bovis (strain BCG / Pasteur 1173P2): glpX, Fructose-1,6-bisphosphatase class 2 (A1KHN9)
- Mycobacterium bovis (strain BCG / Tokyo 172 / ATCC 35737 / TMC 1019): glpX, Fructose-1,6-bisphosphatase class 2 (C1AM93)
- Mycobacterium leprae (strain Br4923): glpX, Fructose-1,6-bisphosphatase class 2 (B8ZSG6)
- Mycobacterium leprae (strain TN): cysQ, 3'-phosphoadenosine 5'-phosphate phosphatase (P46726); glpX, Fructose-1,6-bisphosphatase class 2 (Q9CBH9)
- Mycobacterium tuberculosis (strain ATCC 25177 / H37Ra): glpX, Fructose-1,6-bisphosphatase class 2 (A5U1E6)
- Mycobacterium tuberculosis (strain CDC 1551 / Oshkosh): cysQ, 3'-phosphoadenosine 5'-phosphate phosphatase (P9WKJ0); glpX, Fructose-1,6-bisphosphatase class 2 (P9WN20)
- Mycobacterium tuberculosis (strain F11): glpX, Fructose-1,6-bisphosphatase class 2 (A5WLC4)
- Mycobacterium tuberculosis (strain KZN 1435 / MDR): glpX, Fructose-1,6-bisphosphatase class 2 (C6DV63)
- Natronomonas pharaonis (strain ATCC 35678 / DSM 2160 / CIP 103997 / JCM 8858 / NBRC 14720 / NCIMB 2260 / Gabara) (Halobacterium pharaonis): fbp, Fructose-1,6-bisphosphatase class 1 (Q3ISJ9; by sequence model)
- Neisseria gonorrhoeae (strain ATCC 700825 / FA 1090): fbp, Fructose-1,6-bisphosphatase class 1 (Q5F8C3; by sequence model)
- Neisseria gonorrhoeae (strain NCCP11945): fbp, Fructose-1,6-bisphosphatase class 1 (B4RLD4; by sequence model)
- Neisseria meningitidis serogroup A / serotype 4A (strain DSM 15465 / Z2491): fbp, Fructose-1,6-bisphosphatase class 1 (A1IRQ3; by sequence model)
- Neisseria meningitidis serogroup B (strain ATCC BAA-335 / MC58): fbp, Fructose-1,6-bisphosphatase class 1 (Q9JZH1; by sequence model)
- Neisseria meningitidis serogroup C (strain 053442): fbp, Fructose-1,6-bisphosphatase class 1 (A9LYX9; by sequence model)
- Neisseria meningitidis serogroup C / serotype 2a (strain ATCC 700532 / DSM 15464 / FAM18): fbp, Fructose-1,6-bisphosphatase class 1 (A1KTU6; by sequence model)
- Nitratidesulfovibrio vulgaris (strain ATCC 29579 / DSM 644 / CCUG 34227 / NCIMB 8303 / VKM B-1760 / Hildenborough) (Desulfovibrio vulgaris): fbp, Fructose-1,6-bisphosphatase class 1 (Q72AZ9; by sequence model)
- Nitratidesulfovibrio vulgaris (strain DP4) (Desulfovibrio vulgaris): fbp, Fructose-1,6-bisphosphatase class 1 (A1VD23; by sequence model)
- Nitratiruptor sp. (strain SB155-2): fbp, Fructose-1,6-bisphosphatase class 1 (A6Q349; by sequence model)
- Nitrobacter hamburgensis (strain DSM 10229 / NCIMB 13809 / X14): fbp2, Fructose-1,6-bisphosphatase class 1 2 (Q1QGD7; by sequence model); fbp1, Fructose-1,6-bisphosphatase class 1 1 (Q1QH19; by sequence model)
- Nitrobacter vulgaris: fbp, Fructose-1,6-bisphosphatase class 1 (P37099; by sequence model)
- Nitrobacter winogradskyi (strain ATCC 25391 / DSM 10237 / CIP 104748 / NCIMB 11846 / Nb-255): fbp, Fructose-1,6-bisphosphatase class 1 (Q3SP44; by sequence model)
- Nitrosococcus oceani (strain ATCC 19707 / BCRC 17464 / JCM 30415 / NCIMB 11848 / C-107): fbp, Fructose-1,6-bisphosphatase class 1 (Q3JF33; by sequence model)
- Nitrosomonas europaea (strain ATCC 19718 / CIP 103999 / KCTC 2705 / NBRC 14298): fbp, Fructose-1,6-bisphosphatase class 1 (Q82WY3; by sequence model)
- Nitrosomonas eutropha (strain DSM 101675 / C91 / Nm57): fbp, Fructose-1,6-bisphosphatase class 1 (Q0AGV1; by sequence model)
- Nostoc punctiforme (strain ATCC 29133 / PCC 73102): fbp, Fructose-1,6-bisphosphatase class 1 (P48847; by sequence model)
- Nostoc sp. (strain PCC 7120 / SAG 25.82 / UTEX 2576): fbp, Fructose-1,6-bisphosphatase class 1 (P48991; by sequence model); alr1041, D-fructose 1,6-bisphosphatase class 2/sedoheptulose 1,7-bisphosphatase (Q8YY12)
- Oceanobacillus iheyensis (strain DSM 14371 / CIP 107618 / JCM 11309 / KCTC 3954 / HTE831): fbp, Fructose-1,6-bisphosphatase class 3 (Q8EMI3; by sequence model)
- Oleidesulfovibrio alaskensis (strain ATCC BAA-1058 / DSM 17464 / G20) (Desulfovibrio alaskensis): fbp, Fructose-1,6-bisphosphatase class 1 (Q30ZN0; by sequence model)
- Oryza coarctata (Wild rice) (Porteresia coarctata): Fructose-1,6-bisphosphatase, cytosolic (Q9SDL8)
- Ovis aries (Sheep): FBP1, Fructose-1,6-bisphosphatase 1 (P09199; by similarity)
- Parabacteroides distasonis (strain ATCC 8503 / DSM 20701 / CIP 104284 / JCM 5825 / NCTC 11152): fbp, Fructose-1,6-bisphosphatase class 3 (A6LI52; by sequence model)
- Paraburkholderia phymatum (strain DSM 17167 / CIP 108236 / LMG 21445 / STM815) (Burkholderia phymatum): fbp1, Fructose-1,6-bisphosphatase class 1 1 (B2JEJ7; by sequence model); fbp2, Fructose-1,6-bisphosphatase class 1 2 (B2JVN8; by sequence model); fbp3, Fructose-1,6-bisphosphatase class 1 3 (B2JX47; by sequence model)
- Paraburkholderia phytofirmans (strain DSM 17436 / LMG 22146 / PsJN) (Burkholderia phytofirmans): fbp, Fructose-1,6-bisphosphatase class 1 (B2T699; by sequence model)
- Paraburkholderia xenovorans (strain LB400): fbp2, Fructose-1,6-bisphosphatase class 1 2 (Q13QU8; by sequence model); fbp1, Fructose-1,6-bisphosphatase class 1 1 (Q13V64; by sequence model)
- Paracidovorax citrulli (strain AAC00-1) (Acidovorax citrulli): fbp, Fructose-1,6-bisphosphatase class 1 (A1TN89; by sequence model)
- Paracoccus denitrificans (strain Pd 1222): fbp, Fructose-1,6-bisphosphatase class 1 (A1B2P8; by sequence model)
- Paramagnetospirillum magneticum (strain ATCC 700264 / AMB-1) (Magnetospirillum magneticum): fbp, Fructose-1,6-bisphosphatase class 1 (Q2W3W0; by sequence model)
- Parasynechococcus marenigrum (strain WH8102): SYNW1116, D-fructose 1,6-bisphosphatase class 2/sedoheptulose 1,7-bisphosphatase (Q7U770)
- Parvibaculum lavamentivorans (strain DS-1 / DSM 13023 / NCIMB 13966): fbp, Fructose-1,6-bisphosphatase class 1 (A7HYA5; by sequence model)
- Pasteurella multocida (strain Pm70): fbp, Fructose-1,6-bisphosphatase class 1 (Q9CMA4; by sequence model)
- Pectobacterium atrosepticum (strain SCRI 1043 / ATCC BAA-672) (Erwinia carotovora subsp. atroseptica): fbp, Fructose-1,6-bisphosphatase class 1 (Q6D074; by sequence model)
- Pediococcus pentosaceus (strain ATCC 25745 / CCUG 21536 / LMG 10740 / 183-1w): fbp, Fructose-1,6-bisphosphatase class 3 (Q03HS1; by sequence model)
- Pelobacter propionicus (strain DSM 2379 / NBRC 103807 / OttBd1): fbp, Fructose-1,6-bisphosphatase class 1 (A1APW8; by sequence model)
- Pelodictyon phaeoclathratiforme (strain DSM 5477 / BU-1): fbp, Fructose-1,6-bisphosphatase class 1 (B4SDN7; by sequence model)
- Persephonella marina (strain DSM 14350 / EX-H1): fbp, Fructose-1,6-bisphosphatase class 1 (C0QTP7; by sequence model)
- Phocaeicola vulgatus (strain ATCC 8482 / DSM 1447 / JCM 5826 / CCUG 4940 / NBRC 14291 / NCTC 11154) (Bacteroides vulgatus): fbp, Fructose-1,6-bisphosphatase class 3 (A6L4C6; by sequence model)
- Photobacterium profundum (strain SS9): fbp, Fructose-1,6-bisphosphatase class 1 (Q6LV59; by sequence model)
- Photorhabdus laumondii subsp. laumondii (strain DSM 15139 / CIP 105565 / TT01) (Photorhabdus luminescens subsp. laumondii): fbp, Fructose-1,6-bisphosphatase class 1 (Q7MYW6; by sequence model)
- Picosynechococcus sp. (strain ATCC 27264 / PCC 7002 / PR-6) (Agmenellum quadruplicatum): SYNPCC7002_A1301, D-fructose 1,6-bisphosphatase class 2/sedoheptulose 1,7-bisphosphatase (B1XLK5); fbp, Fructose-1,6-bisphosphatase class 1 (B1XNG1; by sequence model)
- Pisum sativum (Garden pea) (Lathyrus oleraceus): FBP, Fructose-1,6-bisphosphatase, chloroplastic (P46275); Fructose-1,6-bisphosphatase, cytosolic (Q8RW99)
- Polaromonas naphthalenivorans (strain CJ2): fbp1, Fructose-1,6-bisphosphatase class 1 1 (A1VL56; by sequence model); fbp2, Fructose-1,6-bisphosphatase class 1 2 (A1VNR3; by sequence model)
- Polaromonas sp. (strain JS666 / ATCC BAA-500): fbp, Fructose-1,6-bisphosphatase class 1 (Q12D67; by sequence model)
- Polynucleobacter asymbioticus (strain DSM 18221 / CIP 109841 / QLW-P1DMWA-1) (Polynucleobacter necessarius subsp. asymbioticus): fbp, Fructose-1,6-bisphosphatase class 1 (A4SWM3; by sequence model)
- Polynucleobacter necessarius subsp. necessarius (strain STIR1): fbp, Fructose-1,6-bisphosphatase class 1 (B1XVF7; by sequence model)
- Porphyromonas gingivalis (strain ATCC 33277 / DSM 20709 / CIP 103683 / JCM 12257 / NCTC 11834 / 2561): fbp, Fructose-1,6-bisphosphatase class 3 (B2RIZ0; by sequence model)
- Porphyromonas gingivalis (strain ATCC BAA-308 / W83): fbp, Fructose-1,6-bisphosphatase class 3 (Q7MW52; by sequence model)
- Prochlorococcus marinus (strain AS9601): A9601_08291, D-fructose 1,6-bisphosphatase class 2/sedoheptulose 1,7-bisphosphatase (A2BQQ2)
- Prochlorococcus marinus (strain MIT 9215): P9215_08611, D-fructose 1,6-bisphosphatase class 2/sedoheptulose 1,7-bisphosphatase (A8G4E5)
- Prochlorococcus marinus (strain MIT 9301): P9301_08271, D-fructose 1,6-bisphosphatase class 2/sedoheptulose 1,7-bisphosphatase (A3PCH5)
- Prochlorococcus marinus (strain MIT 9303): P9303_16831, D-fructose 1,6-bisphosphatase class 2/sedoheptulose 1,7-bisphosphatase (A2CAB7)
- Prochlorococcus marinus (strain MIT 9312): PMT9312_0775, D-fructose 1,6-bisphosphatase class 2/sedoheptulose 1,7-bisphosphatase (Q31BB0)
- Prochlorococcus marinus (strain MIT 9313): PMT_0568, D-fructose 1,6-bisphosphatase class 2/sedoheptulose 1,7-bisphosphatase (Q7V808)
- Prochlorococcus marinus (strain MIT 9515): P9515_08161, D-fructose 1,6-bisphosphatase class 2/sedoheptulose 1,7-bisphosphatase (A2BW64)
- Prochlorococcus marinus (strain NATL1A): NATL1_08051, D-fructose 1,6-bisphosphatase class 2/sedoheptulose 1,7-bisphosphatase (A2C1K3)
- Prochlorococcus marinus (strain NATL2A): PMN2A_0173, D-fructose 1,6-bisphosphatase class 2/sedoheptulose 1,7-bisphosphatase (Q46LG3)
- Prochlorococcus marinus (strain SARG / CCMP1375 / SS120): Pro_0840, D-fructose 1,6-bisphosphatase class 2/sedoheptulose 1,7-bisphosphatase (Q7TVA4)
- Prochlorococcus marinus subsp. pastoris (strain CCMP1986 / NIES-2087 / MED4): PMM0767, D-fructose 1,6-bisphosphatase class 2/sedoheptulose 1,7-bisphosphatase (Q7V1T8)
- Prosthecochloris aestuarii (strain DSM 271 / SK 413): fbp, Fructose-1,6-bisphosphatase class 1 (B4S3F3; by sequence model)
- Proteus mirabilis (strain HI4320): fbp, Fructose-1,6-bisphosphatase class 1 (B4F298; by sequence model)
- Pseudoalteromonas atlantica (strain T6c / ATCC BAA-1087): fbp, Fructose-1,6-bisphosphatase class 1 (Q15ZB4; by sequence model)
- Pseudoalteromonas translucida (strain TAC 125): fbp3, Fructose-1,6-bisphosphatase class 1 3 (Q3ICJ5; by sequence model); fbp1, Fructose-1,6-bisphosphatase class 1 1 (Q3IFQ5; by sequence model); fbp2, Fructose-1,6-bisphosphatase class 1 2 (Q3IH61; by sequence model)
- Pseudomonas aeruginosa (strain ATCC 15692 / DSM 22644 / CIP 104116 / JCM 14847 / LMG 12228 / 1C / PRS 101 / PAO1): fbp, Fructose-1,6-bisphosphatase class 1 (Q9HU73; by sequence model)
- Pseudomonas aeruginosa (strain LESB58): fbp, Fructose-1,6-bisphosphatase class 1 (B7V3K3; by sequence model)
- Pseudomonas aeruginosa (strain UCBPP-PA14): fbp, Fructose-1,6-bisphosphatase class 1 (Q02EQ6; by sequence model)
- Pseudomonas entomophila (strain DSM 28517 / CCUG 61470 / CECT 7985 / L48): fbp, Fructose-1,6-bisphosphatase class 1 (Q1I3Q0; by sequence model)
- Pseudomonas fluorescens (strain ATCC BAA-477 / NRRL B-23932 / Pf-5): fbp, Fructose-1,6-bisphosphatase class 1 (Q4KJP6; by sequence model)
- Pseudomonas fluorescens (strain Pf0-1): fbp, Fructose-1,6-bisphosphatase class 1 (Q3KJG0; by sequence model)
- Pseudomonas fluorescens (strain SBW25): fbp, Fructose-1,6-bisphosphatase class 1 (C3K7D6; by sequence model)
- Pseudomonas paraeruginosa (strain DSM 24068 / PA7) (Pseudomonas aeruginosa (strain PA7)): fbp, Fructose-1,6-bisphosphatase class 1 (A6VDM7; by sequence model)
- Pseudomonas putida (strain ATCC 47054 / DSM 6125 / CFBP 8728 / NCIMB 11950 / KT2440): fbp, Fructose-1,6-bisphosphatase class 1 (Q88CY9; by sequence model)
- Pseudomonas putida (strain ATCC 700007 / DSM 6899 / JCM 31910 / BCRC 17059 / LMG 24140 / F1): fbp, Fructose-1,6-bisphosphatase class 1 (A5WA74; by sequence model)
- Pseudomonas putida (strain GB-1): fbp, Fructose-1,6-bisphosphatase class 1 (B0KM65; by sequence model)
- Pseudomonas putida (strain W619): fbp, Fructose-1,6-bisphosphatase class 1 (B1J2P7; by sequence model)
- Pseudomonas savastanoi pv. phaseolicola (strain 1448A / Race 6) (Pseudomonas syringae pv. phaseolicola (strain 1448A / Race 6)): fbp, Fructose-1,6-bisphosphatase class 1 (Q48PL3; by sequence model)
- Pseudomonas syringae pv. syringae (strain B728a): fbp, Fructose-1,6-bisphosphatase class 1 (Q4ZZI0; by sequence model)
- Pseudomonas syringae pv. tomato (strain ATCC BAA-871 / DC3000): fbp, Fructose-1,6-bisphosphatase class 1 (Q87UX4; by sequence model)
- Psychrobacter arcticus (strain DSM 17307 / VKM B-2377 / 273-4): fbp, Fructose-1,6-bisphosphatase class 1 (Q4FUA6; by sequence model)
- Psychrobacter cryohalolentis (strain ATCC BAA-1226 / DSM 17306 / VKM B-2378 / K5): fbp, Fructose-1,6-bisphosphatase class 1 (Q1QDE0; by sequence model)
- Psychrobacter sp. (strain PRwf-1): fbp, Fructose-1,6-bisphosphatase class 1 (A5WGK6; by sequence model)
- Psychromonas ingrahamii (strain DSM 17664 / CCUG 51855 / 37): fbp, Fructose-1,6-bisphosphatase class 1 (A1T0H3; by sequence model)
- Ralstonia nicotianae (strain ATCC BAA-1114 / GMI1000) (Ralstonia solanacearum): fbp1, Fructose-1,6-bisphosphatase class 1 (Q8XXI7; by sequence model)
- Ralstonia pickettii (strain 12J): fbp, Fructose-1,6-bisphosphatase class 1 (B2U8C4; by sequence model)
- Rhizobium meliloti (strain 1021) (Ensifer meliloti) (Sinorhizobium meliloti): fbp, Fructose-1,6-bisphosphatase class 1 (Q9EXV4; by sequence model)
- Rhodobacter capsulatus (strain ATCC BAA-309 / NBRC 16581 / SB1003): fbp, Fructose-1,6-bisphosphatase class 1 (O34011; by sequence model)
- Rhodopseudomonas palustris (strain ATCC BAA-98 / CGA009): fbp, Fructose-1,6-bisphosphatase class 1 (Q6N0W5; by sequence model)
- Rhodopseudomonas palustris (strain BisA53): fbp, Fructose-1,6-bisphosphatase class 1 (Q07N65; by sequence model)
- Rhodopseudomonas palustris (strain BisB18): fbp, Fructose-1,6-bisphosphatase class 1 (Q213I9; by sequence model)
- Rhodopseudomonas palustris (strain BisB5): fbp, Fructose-1,6-bisphosphatase class 1 (Q13CA1; by sequence model)
- Rhodopseudomonas palustris (strain HaA2): fbp, Fructose-1,6-bisphosphatase class 1 (Q2J1K3; by sequence model)
- Rhodopseudomonas palustris (strain TIE-1): fbp, Fructose-1,6-bisphosphatase class 1 (B3QB72; by sequence model)
- Rhodospirillum rubrum (strain ATCC 11170 / ATH 1.1.1 / DSM 467 / LMG 4362 / NCIMB 8255 / S1): fbp, Fructose-1,6-bisphosphatase class 1 (Q2RRP2; by sequence model)
- Saccharomyces cerevisiae (strain ATCC 204508 / S288c) (Baker's yeast): FBP1, Fructose-1,6-bisphosphatase (P09201)
- Saccharophagus degradans (strain 2-40 / ATCC 43961 / DSM 17024): fbp, Fructose-1,6-bisphosphatase class 3 (Q21FJ6; by sequence model); fbp, Fructose-1,6-bisphosphatase class 1 (Q21L89; by sequence model)
- Saccharum hybrid (Sugarcane): CFBP, Fructose-1,6-bisphosphatase, cytosolic (Q43139)
- Salinibacter ruber (strain DSM 13855 / M31): fbp2, Fructose-1,6-bisphosphatase class 1 2 (Q2S1G3; by sequence model); fbp1, Fructose-1,6-bisphosphatase class 1 1 (Q2S2I3; by sequence model)
- Salmonella agona (strain SL483): fbp, Fructose-1,6-bisphosphatase class 1 (B5F3E2; by sequence model)
- Salmonella arizonae (strain ATCC BAA-731 / CDC346-86 / RSK2980): fbp, Fructose-1,6-bisphosphatase class 1 (A9MEY3; by sequence model)
- Salmonella choleraesuis (strain SC-B67): fbp, Fructose-1,6-bisphosphatase class 1 (Q57GG7; by sequence model)
- Salmonella dublin (strain CT_02021853): fbp, Fructose-1,6-bisphosphatase class 1 (B5FSC7; by sequence model)
- Salmonella enteritidis PT4 (strain P125109): fbp, Fructose-1,6-bisphosphatase class 1 (B5R0U4; by sequence model)
- Salmonella gallinarum (strain 287/91 / NCTC 13346): fbp, Fructose-1,6-bisphosphatase class 1 (B5R9H4; by sequence model)
- Salmonella heidelberg (strain SL476): fbp, Fructose-1,6-bisphosphatase class 1 (B4TFG0; by sequence model)
- Salmonella newport (strain SL254): fbp, Fructose-1,6-bisphosphatase class 1 (B4T3H9; by sequence model)
- Salmonella paratyphi A (strain AKU_12601): fbp, Fructose-1,6-bisphosphatase class 1 (B5BKN5; by sequence model)
- Salmonella paratyphi A (strain ATCC 9150 / SARB42): fbp, Fructose-1,6-bisphosphatase class 1 (Q5PJ74; by sequence model)
- Salmonella paratyphi B (strain ATCC BAA-1250 / SPB7): fbp, Fructose-1,6-bisphosphatase class 1 (A9N548; by sequence model)
- Salmonella schwarzengrund (strain CVM19633): fbp, Fructose-1,6-bisphosphatase class 1 (B4TT57; by sequence model)
- Salmonella typhi: fbp, Fructose-1,6-bisphosphatase class 1 (Q8Z146; by sequence model)
- Salmonella typhimurium (strain LT2 / SGSC1412 / ATCC 700720): fbp, Fructose-1,6-bisphosphatase class 1 (Q8ZK67; by sequence model)
- Schizosaccharomyces pombe (strain 972 / ATCC 24843) (Fission yeast): fbp1, Fructose-1,6-bisphosphatase (P09202)
- Serratia proteamaculans (strain 568): fbp, Fructose-1,6-bisphosphatase class 1 (A8G8Y2; by sequence model)
- Shewanella amazonensis (strain ATCC BAA-1098 / SB2B): fbp, Fructose-1,6-bisphosphatase class 1 (A1S351; by sequence model)
- Shewanella baltica (strain OS155 / ATCC BAA-1091): fbp, Fructose-1,6-bisphosphatase class 1 (A3D0P6; by sequence model)
- Shewanella baltica (strain OS185): fbp, Fructose-1,6-bisphosphatase class 1 (A6WSQ6; by sequence model)
- Shewanella baltica (strain OS195): fbp, Fructose-1,6-bisphosphatase class 1 (A9L375; by sequence model)
- Shewanella denitrificans (strain OS217 / ATCC BAA-1090 / DSM 15013): fbp, Fructose-1,6-bisphosphatase class 1 (Q12JW2; by sequence model)
- Shewanella frigidimarina (strain NCIMB 400): fbp, Fructose-1,6-bisphosphatase class 1 (Q088C3; by sequence model)
- Shewanella halifaxensis (strain HAW-EB4): fbp, Fructose-1,6-bisphosphatase class 1 (B0TTL6; by sequence model)
- Shewanella loihica (strain ATCC BAA-1088 / PV-4): fbp, Fructose-1,6-bisphosphatase class 1 (A3QAZ7; by sequence model)
- Shewanella oneidensis (strain ATCC 700550 / JCM 31522 / CIP 106686 / LMG 19005 / NCIMB 14063 / MR-1): fbp, Fructose-1,6-bisphosphatase class 1 (Q8EAB6; by sequence model)
- Shewanella pealeana (strain ATCC 700345 / ANG-SQ1): fbp, Fructose-1,6-bisphosphatase class 1 (A8H0H1; by sequence model)
- Shewanella putrefaciens (strain CN-32 / ATCC BAA-453): fbp, Fructose-1,6-bisphosphatase class 1 (A4Y373; by sequence model)
- Shewanella sediminis (strain HAW-EB3): fbp, Fructose-1,6-bisphosphatase class 1 (A8FRF1; by sequence model)
- Shewanella sp. (strain ANA-3): fbp, Fructose-1,6-bisphosphatase class 1 (A0KSW7; by sequence model)
- Shewanella sp. (strain MR-4): fbp, Fructose-1,6-bisphosphatase class 1 (Q0HMI8; by sequence model)
- Shewanella sp. (strain MR-7): fbp, Fructose-1,6-bisphosphatase class 1 (Q0HRA0; by sequence model)
- Shewanella sp. (strain W3-18-1): fbp, Fructose-1,6-bisphosphatase class 1 (A1RNR2; by sequence model)
- Shewanella woodyi (strain ATCC 51908 / MS32): fbp, Fructose-1,6-bisphosphatase class 1 (B1KEL4; by sequence model)
- Shigella boydii serotype 18 (strain CDC 3083-94 / BS512): fbp, Fructose-1,6-bisphosphatase class 1 (B2TZ12; by sequence model)
- Shigella boydii serotype 4 (strain Sb227): fbp, Fructose-1,6-bisphosphatase class 1 (Q31TG8; by sequence model)
- Shigella dysenteriae serotype 1 (strain Sd197): fbp, Fructose-1,6-bisphosphatase class 1 (Q328V4; by sequence model)
- Shigella flexneri: fbp, Fructose-1,6-bisphosphatase class 1 (P0A995; by sequence model); glpX, Fructose-1,6-bisphosphatase class 2 (P0A9D1)
- Shigella flexneri serotype 5b (strain 8401): fbp, Fructose-1,6-bisphosphatase class 1 (Q0SXH4; by sequence model)
- Shigella sonnei (strain Ss046): fbp, Fructose-1,6-bisphosphatase class 1 (Q3YUB9; by sequence model)
- Sinorhizobium medicae (strain WSM419) (Ensifer medicae): fbp, Fructose-1,6-bisphosphatase class 1 (P56886; by sequence model)
- Sodalis glossinidius (strain morsitans): fbp, Fructose-1,6-bisphosphatase class 1 (Q2NW44; by sequence model)
- Solanum tuberosum (Potato): Fructose-1,6-bisphosphatase, cytosolic (P46276)
- Sorangium cellulosum (strain So ce56) (Polyangium cellulosum (strain So ce56)): fbp, Fructose-1,6-bisphosphatase class 3 (A9FZA0; by sequence model); fbp, Fructose-1,6-bisphosphatase class 1 (A9G6T8; by sequence model)
- Spinacia oleracea (Spinach): Fructose-1,6-bisphosphatase, cytosolic (P14766); Fructose-1,6-bisphosphatase, chloroplastic (P22418)
- Staphylococcus aureus (strain COL): fbp, Fructose-1,6-bisphosphatase class 3 (Q5HD37; by sequence model)
- Staphylococcus aureus (strain JH1): fbp, Fructose-1,6-bisphosphatase class 3 (A6U4P6; by sequence model)
- Staphylococcus aureus (strain JH9): fbp, Fructose-1,6-bisphosphatase class 3 (A5IVU3; by sequence model)
- Staphylococcus aureus (strain MRSA252): fbp, Fructose-1,6-bisphosphatase class 3 (Q6GDS9; by sequence model)
- Staphylococcus aureus (strain MSSA476): fbp, Fructose-1,6-bisphosphatase class 3 (Q6G6F9; by sequence model)
- Staphylococcus aureus (strain MW2): fbp, Fructose-1,6-bisphosphatase class 3 (Q8NUT7; by sequence model)
- Staphylococcus aureus (strain Mu3 / ATCC 700698): fbp, Fructose-1,6-bisphosphatase class 3 (A7X6K5; by sequence model)
- Staphylococcus aureus (strain Mu50 / ATCC 700699): fbp, Fructose-1,6-bisphosphatase class 3 (Q99RB9; by sequence model)
- Staphylococcus aureus (strain N315): fbp, Fructose-1,6-bisphosphatase class 3 (Q7A3I5; by sequence model)
- Staphylococcus aureus (strain NCTC 8325 / PS 47): fbp, Fructose-1,6-bisphosphatase class 3 (Q2FVB2; by sequence model)
- Staphylococcus aureus (strain Newman): fbp, Fructose-1,6-bisphosphatase class 3 (A6QK04; by sequence model)
- Staphylococcus aureus (strain USA300 / TCH1516): fbp, Fructose-1,6-bisphosphatase class 3 (A8Z3B1; by sequence model)
- Staphylococcus aureus (strain USA300): fbp, Fructose-1,6-bisphosphatase class 3 (Q2FDY9; by sequence model)
- Staphylococcus aureus (strain bovine RF122 / ET3-1): fbp, Fructose-1,6-bisphosphatase class 3 (Q2YW94; by sequence model)
- Staphylococcus epidermidis (strain ATCC 12228 / FDA PCI 1200): fbp, Fructose-1,6-bisphosphatase class 3 (Q8CN27; by sequence model)
- Staphylococcus epidermidis (strain ATCC 35984 / DSM 28319 / BCRC 17069 / CCUG 31568 / BM 3577 / RP62A): fbp, Fructose-1,6-bisphosphatase class 3 (Q5HLB1; by sequence model)
- Staphylococcus haemolyticus (strain JCSC1435): fbp, Fructose-1,6-bisphosphatase class 3 (Q4L907; by sequence model)
- Staphylococcus saprophyticus subsp. saprophyticus (strain ATCC 15305 / DSM 20229 / NCIMB 8711 / NCTC 7292 / S-41): fbp, Fructose-1,6-bisphosphatase class 3 (Q4A071; by sequence model)
- Staphylococcus xylosus: fbp, Fructose-1,6-bisphosphatase class 3 (A0SJA5; by sequence model)
- Stenotrophomonas maltophilia (strain K279a): fbp, Fructose-1,6-bisphosphatase class 1 (B2FU10; by sequence model)
- Stenotrophomonas maltophilia (strain R551-3): fbp, Fructose-1,6-bisphosphatase class 1 (B4SR24; by sequence model)
- Streptococcus agalactiae serotype III (strain NEM316): fbp, Fructose-1,6-bisphosphatase class 3 (Q8E6K1; by sequence model)
- Streptococcus agalactiae serotype Ia (strain ATCC 27591 / A909 / CDC SS700): fbp, Fructose-1,6-bisphosphatase class 3 (Q3K2F6; by sequence model)
- Streptococcus agalactiae serotype V (strain ATCC BAA-611 / 2603 V/R): fbp, Fructose-1,6-bisphosphatase class 3 (Q8E146; by sequence model)
- Streptococcus gordonii (strain Challis / ATCC 35105 / BCRC 15272 / CH1 / DL1 / V288): fbp, Fructose-1,6-bisphosphatase class 3 (A8AWF2; by sequence model)
- Streptococcus sanguinis (strain SK36): fbp, Fructose-1,6-bisphosphatase class 3 (A3CMR5; by sequence model)
- Streptococcus uberis (strain ATCC BAA-854 / 0140J): fbp, Fructose-1,6-bisphosphatase class 3 (B9DRN4; by sequence model)
- Stutzerimonas stutzeri (strain A1501) (Pseudomonas stutzeri): fbp, Fructose-1,6-bisphosphatase class 1 (A4VGC9; by sequence model)
- Sulfurihydrogenibium sp. (strain YO3AOP1): fbp, Fructose-1,6-bisphosphatase class 1 (B2V6E2; by sequence model)
- Sulfurimonas denitrificans (strain ATCC 33889 / DSM 1251) (Thiomicrospira denitrificans (strain ATCC 33889 / DSM 1251)): fbp, Fructose-1,6-bisphosphatase class 1 (Q30RP0; by sequence model)
- Sulfurovum sp. (strain NBC37-1): fbp, Fructose-1,6-bisphosphatase class 1 (A6Q9C9; by sequence model)
- Synechococcus elongatus (strain ATCC 33912 / PCC 7942 / FACHB-805) (Anacystis nidulans R2): Synpcc7942_0505, D-fructose 1,6-bisphosphatase class 2/sedoheptulose 1,7-bisphosphatase (Q31QY2); fbp, Fructose-1,6-bisphosphatase class 1 (Q59943)
- Synechococcus sp. (strain ATCC 27144 / PCC 6301 / SAUG 1402/1) (Anacystis nidulans): fbp, Fructose-1,6-bisphosphatase class 1 (Q5N163; by sequence model); syc1015_d, D-fructose 1,6-bisphosphatase class 2/sedoheptulose 1,7-bisphosphatase (Q5N3B5)
- Synechococcus sp. (strain CC9311): sync_1685, D-fructose 1,6-bisphosphatase class 2/sedoheptulose 1,7-bisphosphatase (Q0I9I3)
- Synechococcus sp. (strain CC9605): Syncc9605_1253, D-fructose 1,6-bisphosphatase class 2/sedoheptulose 1,7-bisphosphatase (Q3AK74)
- Synechococcus sp. (strain CC9902): Syncc9902_1229, D-fructose 1,6-bisphosphatase class 2/sedoheptulose 1,7-bisphosphatase (Q3AXK3)
- Synechococcus sp. (strain JA-2-3B'a(2-13)) (Cyanobacteria bacterium Yellowstone B-Prime): CYB_2257, D-fructose 1,6-bisphosphatase class 2/sedoheptulose 1,7-bisphosphatase (Q2JJG9); fbp, Fructose-1,6-bisphosphatase class 1 (Q2JK61; by sequence model)
- Synechococcus sp. (strain JA-3-3Ab) (Cyanobacteria bacterium Yellowstone A-Prime): fbp, Fructose-1,6-bisphosphatase class 1 (Q2JTX5; by sequence model); CYA_0542, D-fructose 1,6-bisphosphatase class 2/sedoheptulose 1,7-bisphosphatase (Q2JWU7)
- Synechococcus sp. (strain RCC307): SynRCC307_1255, D-fructose 1,6-bisphosphatase class 2/sedoheptulose 1,7-bisphosphatase (A5GTE9)
- Synechocystis sp. (strain ATCC 27184 / PCC 6803 / Kazusa): slr2094, D-fructose 1,6-bisphosphatase class 2/sedoheptulose 1,7-bisphosphatase (P73922); fbp, Fructose-1,6-bisphosphatase class 1 (P74324; by sequence model)
- Syntrophotalea carbinolica (strain DSM 2380 / NBRC 103641 / GraBd1) (Pelobacter carbinolicus): fbp, Fructose-1,6-bisphosphatase class 1 (Q3A5T0; by sequence model)
- Syntrophus aciditrophicus (strain SB): fbp, Fructose-1,6-bisphosphatase class 1 (Q2LUC0; by sequence model)
- Teredinibacter turnerae (strain ATCC 39867 / T7901): fbp, Fructose-1,6-bisphosphatase class 1 (C5BMI0; by sequence model)
- Thermosynechococcus vestitus (strain NIES-2133 / IAM M-273 / BP-1): tll1276, D-fructose 1,6-bisphosphatase class 2/sedoheptulose 1,7-bisphosphatase (Q8DJE9); fbp, Fructose-1,6-bisphosphatase class 1 (Q8DLF2; by sequence model)
- Thiobacillus denitrificans (strain ATCC 25259 / T1): fbp, Fructose-1,6-bisphosphatase class 1 (Q3SFS6; by sequence model)
- Trichlorobacter lovleyi (strain ATCC BAA-1151 / DSM 17278 / SZ) (Geobacter lovleyi): fbp, Fructose-1,6-bisphosphatase class 1 (B3E2M3; by sequence model)
- Trichodesmium erythraeum (strain IMS101): Tery_0948, D-fructose 1,6-bisphosphatase class 2/sedoheptulose 1,7-bisphosphatase (Q117I5); fbp, Fructose-1,6-bisphosphatase class 1 (Q118F5; by sequence model)
- Trichormus variabilis (strain ATCC 29413 / PCC 7937) (Anabaena variabilis): Ava_3697, D-fructose 1,6-bisphosphatase class 2/sedoheptulose 1,7-bisphosphatase (Q3M6T3); fbp, Fructose-1,6-bisphosphatase class 1 (Q3MCI4; by sequence model)
- Triticum aestivum (Wheat): FBP, Fructose-1,6-bisphosphatase, chloroplastic (P09195)
- Verminephrobacter eiseniae (strain EF01-2): fbp, Fructose-1,6-bisphosphatase class 1 (A1WH14; by sequence model)
- Vibrio atlanticus (strain LGP32) (Vibrio splendidus (strain Mel32)): fbp, Fructose-1,6-bisphosphatase class 1 (B7VKW7; by sequence model)
- Vibrio campbellii (strain ATCC BAA-1116): fbp, Fructose-1,6-bisphosphatase class 1 (A7MWE4; by sequence model)
- Vibrio cholerae serotype O1 (strain ATCC 39315 / El Tor Inaba N16961): fbp, Fructose-1,6-bisphosphatase class 1 (Q9KP35; by sequence model)
- Vibrio cholerae serotype O1 (strain ATCC 39541 / Classical Ogawa 395 / O395): fbp, Fructose-1,6-bisphosphatase class 1 (A5F599; by sequence model)
- Vibrio cholerae serotype O1 (strain M66-2): fbp, Fructose-1,6-bisphosphatase class 1 (C3LRK7; by sequence model)
- Vibrio parahaemolyticus serotype O3:K6 (strain RIMD 2210633): fbp, Fructose-1,6-bisphosphatase class 1 (Q87SW0; by sequence model)
- Vibrio vulnificus (strain CMCP6): fbp, Fructose-1,6-bisphosphatase class 1 (Q8DE90; by sequence model)
- Vibrio vulnificus (strain YJ016): fbp, Fructose-1,6-bisphosphatase class 1 (Q7MPD0; by sequence model)
- Wigglesworthia glossinidia brevipalpis: fbp, Fructose-1,6-bisphosphatase class 1 (Q8D275; by sequence model)
- Wolinella succinogenes (strain ATCC 29543 / DSM 1740 / CCUG 13145 / JCM 31913 / LMG 7466 / NCTC 11488 / FDC 602W) (Vibrio succinogenes): fbp, Fructose-1,6-bisphosphatase class 1 (Q7MAI9; by sequence model)
- Xanthobacter flavus: fbp, Fructose-1,6-bisphosphatase class 1 (P23014; by sequence model)
- Xanthobacter versatilis: fbp1, Fructose-1,6-bisphosphatase class 1 1 (A7IGL7; by sequence model); fbp2, Fructose-1,6-bisphosphatase class 1 2 (A7IL64; by sequence model)
- Xanthomonas campestris pv. campestris (strain 8004): fbp, Fructose-1,6-bisphosphatase class 1 (Q4V0I4; by sequence model)
- Xanthomonas campestris pv. campestris (strain ATCC 33913 / DSM 3586 / NCPPB 528 / LMG 568 / P 25): fbp, Fructose-1,6-bisphosphatase class 1 (Q8PE85; by sequence model)
- Xanthomonas campestris pv. campestris (strain B100): fbp, Fructose-1,6-bisphosphatase class 1 (B0RLK6; by sequence model)
- Xanthomonas citri pv. citri (strain 306): fbp, Fructose-1,6-bisphosphatase class 1 (Q8PR42; by sequence model)
- Xanthomonas euvesicatoria pv. vesicatoria (strain 85-10) (Xanthomonas campestris pv. vesicatoria): fbp, Fructose-1,6-bisphosphatase class 1 (Q3BZI4; by sequence model)
- Xanthomonas oryzae pv. oryzae (strain KACC10331 / KXO85): fbp, Fructose-1,6-bisphosphatase class 1 (Q5H701; by sequence model)
- Xanthomonas oryzae pv. oryzae (strain MAFF 311018): fbp, Fructose-1,6-bisphosphatase class 1 (Q2P9K6; by sequence model)
- Xanthomonas oryzae pv. oryzae (strain PXO99A): fbp, Fructose-1,6-bisphosphatase class 1 (B2SUX7; by sequence model)
- Yersinia enterocolitica serotype O:8 / biotype 1B (strain NCTC 13174 / 8081): fbp, Fructose-1,6-bisphosphatase class 1 (A1JIU6; by sequence model)
- Yersinia pestis: fbp, Fructose-1,6-bisphosphatase class 1 (Q0WBC9; by sequence model)
- Yersinia pestis (strain Pestoides F): fbp, Fructose-1,6-bisphosphatase class 1 (A4TRK7; by sequence model)
- Yersinia pestis bv. Antiqua (strain Angola): fbp, Fructose-1,6-bisphosphatase class 1 (A9R579; by sequence model)
- Yersinia pestis bv. Antiqua (strain Antiqua): fbp, Fructose-1,6-bisphosphatase class 1 (Q1CBY3; by sequence model)
- Yersinia pestis bv. Antiqua (strain Nepal516): fbp, Fructose-1,6-bisphosphatase class 1 (Q1CEI9; by sequence model)
- Yersinia pseudotuberculosis serotype I (strain IP32953): fbp, Fructose-1,6-bisphosphatase class 1 (Q66F84; by sequence model)
- Yersinia pseudotuberculosis serotype IB (strain PB1/+): fbp, Fructose-1,6-bisphosphatase class 1 (B2K2N1; by sequence model)
- Yersinia pseudotuberculosis serotype O:1b (strain IP 31758): fbp, Fructose-1,6-bisphosphatase class 1 (A7FMU7; by sequence model)
- Yersinia pseudotuberculosis serotype O:3 (strain YPIII): fbp, Fructose-1,6-bisphosphatase class 1 (B1JMK6; by sequence model)

Literature: PMID:4284291, PMID:13357486, PMID:16192277
